TRNA-queuosine biosynthesis in Clostridium botulinum (strain Langeland / NCTC 10281 / Type F)

Class: tRNA modification

Member: S-adenosylmethionine:tRNA ribosyltransferase-isomerase, gene queA (CLI_3128), UniProt A7GHT7, EC 2.4.99.17
  7-aminomethyl-7-carbaguanosine(34) in tRNA + S-adenosyl-L-methionine = epoxyqueuosine(34) in tRNA + adenine + L-methionine + 2 H(+) [RHEA:32155]
  Location: Cytoplasm
  Evidence for the pathway: by sequence model
Member: Queuine tRNA-ribosyltransferase, gene tgt (CLI_3127), UniProt A7GHT6, EC 2.4.2.29
  7-aminomethyl-7-carbaguanine + guanosine(34) in tRNA = 7-aminomethyl-7-carbaguanosine(34) in tRNA + guanine [RHEA:24104]
  Cofactors: Zn(2+)
  Function: Catalyzes the base-exchange of a guanine (G) residue with the queuine precursor 7-aminomethyl-7-deazaguanine (PreQ1) at position 34 (anticodon wobble position) in tRNAs with GU(N) anticodons (tRNA-Asp, -Asn, -His and -Tyr). Catalysis occurs through a double-displacement mechanism. The nucleophile active site attacks the C1' of nucleotide 34 to detach the guanine base from the RNA, forming a covalent enzyme-RNA intermediate. The proton acceptor active site deprotonates the incoming PreQ1, allowing a nucleophilic attack on the C1' of the ribose to form the product. After dissociation, two additional enzymatic reactions on the tRNA convert PreQ1 to queuine (Q), resulting in the hypermodified nucleoside queuosine (7-(((4,5-cis-dihydroxy-2-cyclopenten-1-yl)amino)methyl)-7-deazaguanosine).
  Evidence for the pathway: by sequence model
